Reaction: Reduced acceptor (MNXM1102420) + but-2-enoyl-CoA (MNXM1363935) + CO2 (MNXM13) = glutaryl-CoA (MNXM1104451) + Acceptor (MNXM8975)
Not balanced or not checked.

The same reaction in each source database:
- SABIO-RK: Glutaryl-CoA + Acceptor = CO2 + Crotonoyl-CoA + Reduced acceptor

Names: glutaryl-CoA dehydrogenase (ETF)
EC numbers: 1.3.8.6 (glutaryl-CoA dehydrogenase (ETF))
Source identifiers: SABIO-RK 2418
MetaNetX MNXR132680
